Pathway figure: Mitochondrial pathway targets of SIRT3
Paper: Caloric excess or restriction mediated modulation of metabolic enzyme acetylation - proposed effects on cardiac growth and function. Michael N. Sack. Biochim Biophys Acta. ;1813(7):1279-1285. PMC3109227, F1

Caption: Mitochondrial pathway targets of SIRT3. The metabolic pathways, protein complexes and individual proteins deacetylated by SIRT3 are highlighted by asterisks. In general, the deacetylation of these proteins results in increased protein/pathway activation. The exception is the deacetylation of cyclophilin D (Cyp D), as this modification inhibits this protein to attenuate susceptibility to increased mitochondrial permeability. Additional abbreviations: TCA – tricarboxylic acid; PDH – pyruvate dehydrogenase; I – IV – represent the complex of the election transfer chain; Fo and F1 are components of ATP synthase; ANT – adenine nucleotide translocase, UCP – uncoupling proteins, VDAC – voltage dependent anion channel.
